2,2-dimethyl-3-(4-(naphthalen-2-ylamino)phenyl)-3-(1,2,4)triazol-1-yl-propionic acid methyl ester
Homo sapiens, Comparative Toxicogenomics Database, MeSH C568513

Interactions in context:
- 2,2-dimethyl-3-(4-(naphthalen-2-ylamino)phenyl)-3-(1,2,4)triazol-1-yl-propionic acid methyl ester promotes the reaction [Tretinoin results in increased expression of CYP26A1 mRNA] (PMID 21838328)
